NPL6 Scer
Organism: Saccharomyces cerevisiae S288C
Type: Gene Ontology causal activity model

Activities:
1. activity of NPL6 [no data found: GO_REF:0000015]

Gene products: NPL6